Dihydromorphine Action Pathway
Source: PathBank, through Pathway Commons. Organism: Homo sapiens.
These relations were computed from reaction records, so a cited paper may support only one of the underlying steps.

Binary relations derived from the pathway's reactions:
Each of ABCC8, KCND2, KCNE2, KCNH2, KCNIP2 catalyses a step that precedes the step catalysed by ATP1A1, ATP1A2, ATP1A3, ATP1A4, ATP1B1, ATP1B2, ATP1B3, FXYD2 [PMID 2430951, 2477373, 2559024, 2838329, 8798450, 8918259 and 64 more].
ALG10B catalyses a step that precedes the step catalysed by ATP1A1, ATP1A2, ATP1A3, ATP1A4, ATP1B1, ATP1B2, ATP1B3, FXYD2.
Each of ATP1A1, ATP1A2, ATP1A3, ATP1A4, ATP1B1, ATP1B2, ATP1B3, FXYD2 catalyses a step that precedes the step catalysed by CHRNA4, CHRNB2, SCN10A, SCN1B, SCN5A [PMID 1309946, 1325650, 2430951, 2477373, 2559024, 2838329 and 51 more]; SNTA1, SNTB1, SNTB2.
Each of CHRNA4, CHRNB2 catalyses a step that precedes the step catalysed by ATP1A1, ATP1A2, ATP1A3, ATP1A4, ATP1B1, ATP1B2, ATP1B3, FXYD2 [PMID 1309946, 1325650, 2430951, 2477373, 2559024, 2838329 and 51 more].
Each of ABCC8, KCND2, KCNE2, KCNH2, KCNIP2 controls transport of the chemical potassium(1+) [PMID 9023774, 9230439, 9452476, 9831708, 10025409, 10219239 and 51 more].
ALG10B controls transport of the chemical potassium(1+).
Each of CACNA1A, CACNB1, GRIN1, GRIN2A, ORAI1 controls transport of the chemical calcium(2+) [PMID 1309948, 2457808, 2844759, 5961668, 6218823, 8107964 and 49 more].
Each of CACNA1C, CACNA2D2 controls transport of the chemical calcium(2+) [PMID 1309948, 2457808, 2844759, 5961668, 6218823, 7641683 and 63 more].
Each of CACNA1G, CACNA1H, GRIN3A, KCNQ2, KCNQ3, KCNQ4, KCNQ5 controls transport of the chemical calcium(2+).
Each of CHRNA4, CHRNB2 controls transport of the chemical sodium(1+) [PMID 1309946, 1325650, 7720699, 8626462, 8987816, 9037075 and 38 more]; potassium(1+); calcium(2+) [PMID 1309948, 2457808, 2844759, 5961668, 6218823, 8107964 and 49 more].
Each of SCN10A, SCN1B, SCN5A controls transport of the chemical sodium(1+) [PMID 1309946, 1325650, 7720699, 8626462, 8987816, 9037075 and 38 more].
Each of SNTA1, SNTB1, SNTB2 controls transport of the chemical sodium(1+).
Found in complexes with one another: ATP1A1, ATP1A2, ATP1A3, ATP1A4, ATP1B1, ATP1B2, ATP1B3, FXYD2 [PMID 14681455, 18075585, 19542013, 21228272, 25772291, 35803952 and 1 more].
Found in complexes with one another: CACNA1A, CACNA2D2, CACNB1.
Found in complexes with one another: GRIN1, GRIN2A, GRIN3A [PMID 14681455, 18184566, 19793963, 22246434, 24386575, 25556790 and 1 more].
Found in complexes with one another: CHRNA4, CHRNB2 [PMID 12202488].
Found in complexes with one another: KCND2, KCNIP2 [PMID 11747815, 14681455].
Found in complexes with one another: SCN10A, SCN1B.

Genes (36): ABCC8, ALG10B, ATP1A1, ATP1A2, ATP1A3, ATP1A4, ATP1B1, ATP1B2, ATP1B3, CACNA1A, CACNA1C, CACNA1G, CACNA1H, CACNA2D2, CACNB1, CHRNA4, CHRNB2, FXYD2, GRIN1, GRIN2A, GRIN3A, KCND2, KCNE2, KCNH2, KCNIP2, KCNQ2, KCNQ3, KCNQ4, KCNQ5, ORAI1, SCN10A, SCN1B, SCN5A, SNTA1, SNTB1, SNTB2
Small molecules (3): calcium(2+); potassium(1+); sodium(1+)